SBML model, repository sybila/biodivine-boolean-models: Mapk large 19 06 2013 (part 1 of 2)

Logical model representing MAPK cascades activation following EGFR, FGFR3, TGFBR and DNA damage stimuli. Proliferation, Apoptosis and Growth arrest outputs (in blue) provide a readout of the contributions of the three main MAPK pathways (ERK, p38, JNK) to cell fate decision. Input signals are emphasised in pink, whereas the reference MAPK are emphasised in lila.


Species
- EGFR_stimulus: levels 0-1; fixed. Model input VARIABLE: any stimulus able to induce EGFR activation
- FGFR3_stimulus: levels 0-1; fixed. Model input VARIABLE: any stimulus able to induce FGFR3 activation
- TGFBR_stimulus: levels 0-1; fixed. Model input VARIABLE: any stimulus able to induce TGFBR activation
- DNA_damage: levels 0-1; fixed. Model input VARIABLE: DNA damaging agents/therapies action ATM autophosphorylates itself at serine 1981 in response to DNA damage and some other cellular stresses. PMID:18235226
- Apoptosis: levels 0-1. Phenotype VARIABLE: apoptosis enablement Modelling hypotheses: apoptosis is supposed to be enabled when at least a pro-apoptotic component is activated (p53, FOXO3) and no anti-apoptotic components are activated (ERK, BCL2). FOXO3a promotes apoptosis through activation of PUMA. PMID:20978166 In response to genotoxic stress such as DNA damage, PUMA is transactivated by p53 (leading to apoptosis). PMID:19641508 Caspase 9 is efficiently phosphorylated on Thr125 by ERK in vitro, suggesting that it is targeted directly by ERK in vivo. This is one of the ways ERK plays its anti-apoptotic role. PMID:
- Growth_Arrest: levels 0-1. Phenotype VARIABLE: growth arrest enablement Cell growth arrest is induced through cyclin-dependent kinase inhibitor p21 WAF1/CIP1. PMID:8614832
- Proliferation: levels 0-1. Proliferation VARIABLE: proliferation enablement Proliferation is an output variable of the model. Modelling hypotheses: proliferation is supposed to be enabled when both MYC and p70 are activated, and p21 (CDK inhibitor) is inactive PDK1 is a PI3K target, leading to activation of p70 and subsequent cell growth. PMID:12040186 MYC contributes to E2F-induced cell cycle progression. PMID:11805123 Cell growth arrest is induced through cyclin-dependent kinase inhibitor p21 WAF1/CIP1. PMID:8614832
- ERK: levels 0-1. MAPK1 = mitogen-activated protein kinase 1 MAPK3 = mitogen-activated protein kinase 3 VARIABLE: ERK (any isoform) phosphorylation level Once activated, Raf family members are capable of initiating the phosphorylation cascade, whereby Raf activates MEK, and MEK in turn activates ERK. PMID:17496910 Spry is induced by activated ERK, through phosphorylation on Tyr55. PMID:15173823 Caspase 9 is efficiently phosphorylated on Thr125 by ERK in vitro, suggesting that it is targeted directly by ERK in vivo. This is one of the ways ERK plays its anti-apoptotic role. PMID:12792650 MSK1 and MSK2 are potent
- p38: levels 0-1. MAPK11 = mitogen-activated protein kinase 11 MAPK12 = mitogen-activated protein kinase 12 MAPK13 = mitogen-activated protein kinase 13 MAPK14 = mitogen-activated protein kinase 14 VARIABLE: p38 (any isoform) phosphorylation level p38 and JNK are activated after expression of GADD45, following stress, through MTK1. Expression of GADD45 genes in mammalian cells strongly activates co-expressed MTK1, as well as p38 and JNK, the MAPKs downstream of MTK1. TAO kinases are MAP3Ks that function upstream of p38 and JNK. Activated p38 phosphorylates p53 at several residues, including Ser33, and thereby i
- JNK: levels 0-1. MAPK8 = mitogen-activated protein kinase 8 MAPK9 = mitogen-activated protein kinase 9 MAPK10 = mitogen-activated protein kinase 10 VARIABLE: JNK (any isoform) phosphorylation level p38 and JNK are activated after expression of GADD45, following stress, through MTK1. Expression of GADD45 genes in mammalian cells strongly activates co-expressed MTK1, as well as p38 and JNK, the MAPKs downstream of MTK1. TAO kinases are MAP3Ks that function upstream of p38 and JNK. PMID:21614932 DUSP1 preferentially inactivates JNK and p38. PMID:19436832 JNK phosphorylates MST1 at serine 82, which leads to the en
- p53: levels 0-1. TP53 = tumor protein p53 VARIABLE: p53 phosphorylation level ATM phosphorylates p53 at ser15 and stabilize it. PMID:15140942 Activated p38 phosphorylates p53 at several residues, including Ser33, and thereby increases the transcriptional activity of p53. Activated p53 then induces apoptosis in cells that have suffered extensive DNA damage. When the intensity of the damage is moderate, however, the cell can repair the damage and escape apoptotic cell death by down-regulating p38-p53 signaling. Under these conditions, p53-induced Wip1 phosphatase interacts with activated p38 and selectively deph
- p21: levels 0-1. CDKN1A = cyclin-dependent kinase inhibitor 1A (p21, Cip1) VARIABLE: p21 activation level p21 is a direct substrate of AKT and this may regulate the subcellular localisation of p21. Phosphorylation of p21 by AKT correlated with its exit from the nucleus and with increased cell cycle progression. PMID:11882383 p21 is transcriptionally induced by the p53 protein. p21 is a CDK inhibitor. PMID:17158541 Cell growth arrest is induced through cyclin-dependent kinase inhibitor p21 WAF1/CIP1. PMID:8614832
- TGFBR: levels 0-1. TGFBR1 = transforming growth factor, beta receptor 1 TGFBR2 = transforming growth factor, beta receptor II (70/80kDa) TGFBR3 = transforming growth factor, beta receptor III VARIABLE: TGFBR activation level Smad-dependent gene expression can provoke p38 activation in response to TGFbeta. PMID:21614932 TGF-beta-induced ShcA phosphorylation induces ShcA association with Grb2 and Sos, thereby initiating the well-characterised pathway linking receptor tyrosine kinases with Erk MAP kinases. PMID:17673906
- EGFR: levels 0-1. EGFR = epidermal growth factor receptor VARIABLE: EGFR activation level The ubiquitin ligase Cbl interacts with EGFR directly and indirectly through Grb2, promoting ubiquitination and degradation of EGFR PMID:15567848 Spry is induced by activated ERK. It positively regulates EGFR signalling by sequestering Cbl (positive feedback in the model, from Spry to EGFR), whereas it negatively regulates FGFR signalling by sequestering Grb2 from FSR2 (negative feedback in the model, from Spry to FSR2). PMID:15173823 PKC may cause phosphorylation of EGFR, leading to a decrease in its activity. PMID:632147
- FGFR3: levels 0-1. FGFR3 = fibroblast growth factor receptor 3 VARIABLE: FGFR3 activation level Grb2, bound to Cbl, does not interact directly with FGFR but, rather, binds to tyrosine-phosphorylated FRS2, promoting ubiquitination and degradation of FRS2 and FGFR PMID:15567848 FGF stimulation leads to phosphorylation of Shp2 on a tyrosine residue that forms a complex with an additional molecule of Grb2. Grb2/Sos complexes are thus recruited directly and indirectly via Shp2 upon tyrosine phosphorylation of FRS2a in response to growth factor stimulation. PMID:11447289 Binding of FGF to FGFR leads to tyrosine phosph
- ATM: levels 0-1. ATM = ataxia telangiectasia mutated VARIABLE: ATM phosphorylation level ATM autophosphorylates itself at serine 1981 in response to DNA damage and some other cellular stresses. PMID:18235226 Ataxia telangiectasia mutated (ATM) is activated in response to DNA damage and directly phosphorylates TAOK. PMID:18855897 ATM phosphorylates p53 at ser15 and stabilize it. PMID:15140942
- TAOK: levels 0-1. TAOK1 = TAO kinase 1 TAOK2 = TAO kinase 2 TAOK3 = TAO kinase 3 VARIABLE: TAOK (any isoform) phosphorylation level Ataxia telangiectasia mutated (ATM) is activated in response to DNA damage and directly phosphorylates TAOK. PMID:18855897 TAO kinases are MAP3Ks that function upstream of p38 and JNK. PMID:21614932
- MAX: levels 0-1. MAX = MYC associated factor X VARIABLE: MAX phosphorylation level MAX interacts with the transcription factor c-Myc, enabling c-Myc to trans-activate at least a subset of its target genes. MAX is phosphorylated (and activated) by p38, through complex formation. PMID:11274345
- GRB2: levels 0-1. GRB2 = growth factor receptor-bound protein 2 VARIABLE: GRB2 recruitment by activated RTKs Grb2 is an adaptor protein, normally present in cytosol. It is recruited to the plasma membrane by activated RTKs. Sos is recruited from the cytosol to the plasma membrane as a result of its constitutive interaction with Grb2. It is in an autoinhibited state. PMID:17496910 The signaling pathways activated by FGFRs substantially overlap with those activated by EGFRs. Grb2 molecules recruit the nucleotide exchange factor SOS, leading to the activation of the Ras-MAPK signaling cascade. Grb2 recruits the do
- FRS2: levels 0-1. FRS2 = fibroblast growth factor receptor substrate 2 VARIABLE: FRS2 phosphorylation level FGF stimulation leads to phosphorylation of Shp2 on a tyrosine residue that forms a complex with an additional molecule of Grb2. Grb2/Sos complexes are thus recruited directly and indirectly via Shp2 upon tyrosine phosphorylation of FRS2a in response to growth factor stimulation. PMID:11447289 Spry is induced by activated ERK. It positively regulates EGFR signalling by sequestering Cbl (positive feedback in the model, from Spry to EGFR), whereas it negatively regulates FGFR signalling by sequestering Grb2
- PI3K: levels 0-1. PIK3CA = phosphoinositide-3-kinase, catalytic, alpha polypeptide VARIABLE: PI3K activation level Grb2 recruits the docking protein Gab1, which is tyrosine phosphorylated by FGFR, leading to recruitment and activation of the PI3K-Akt cell survival pathway. EGF stimulates a cell survival pathway mediated by phosphoinositide 3-kinase (PI3K) and the protein kinase Akt by an indirect mechanism in which tyrosine phosphorylation of the docking protein Gab1 or ErbB3 by EGFR leads to recruitment and activation of PI3K. PMID:15567848 Recruitment and activation of PI 3-kinase by Gab1 results in a positiv
- AP1: levels 0-1. AP-1 VARIABLE: AP-1 formation AP-1 is a heterodimer comprised of bZIP transcription factors, typically c-Jun and JunD, along with members of the fos (usually c-Fos) and ATF (usually ATF2) families. All bZIP transcription factors contain leucine zippers that enable homo- and heterodimerisation, and AP-1 components are organised into Jun-Jun, Jun-Fos, or Jun-ATF dimers. PMID:11274345 AP-1 mediated gene expression inhibits ERK phosphorylation. PMID:18039929
- PPP2CA: levels 0-1. PPP2CA = protein phosphatase 2, catalytic subunit, alpha isozyme VARIABLE: PPP2CA activation level MEK is continuously dephosphorylated by PP2A (PPP2CA), whose activity is stimulated by p38: p38 activity increases the physical association between PP2A and MEK/ERK complex. PMID:18039929
- MEK1_2: levels 0-1. MAP2K1 = mitogen-activated protein kinase kinase 1 MAP2K2 = mitogen-activated protein kinase kinase 2 VARIABLE: MEK (any isoform) phosphorylation level Once activated, Raf family members are capable of initiating the phosphorylation cascade, whereby Raf activates MEK, and MEK in turn activates ERK. PMID:17496910 MEK is continuously dephosphorylated by PP2A (PPP2CA), whose activity is stimulated by p38: p38 activity increases the physical association between PP2A and MEK/ERK complex. AP-1 mediated gene expression inhibits ERK phosphorylation. PMID:18039929
- DUSP1: levels 0-1. DUSP1 = dual specificity phosphatase 1 VARIABLE: DUSP1 gene expression level DUSP1 is a CREB target gene. PMID:19815709 DUSP1 preferentially inactivates JNK and p38. PMID:19436832
- MYC: levels 0-1. MYC = v-myc myelocytomatosis viral oncogene homolog (avian) VARIABLE: MYC activation level (implies gene expression) Modelling hypotheses: MSK determines MYC gene expression, so it is always needed for MYC activation; MAX activates MYC protein; AKT inhibits GSK3B, which in turn inactivates MYC protein Translocation of ERK into the nucleus activates the mitogen activated and stress-activated protein kinase 1 (MSK1), a histone H3 kinase that can relax chromatin, thus making it more transcriptionally accessible. This alteration in the chromatin state induces MYC, a gene that encodes the c-Myc pro
- AKT: levels 0-1. AKT1 = v-akt murine thymoma viral oncogene homolog 1 AKT2 = v-akt murine thymoma viral oncogene homolog 2 AKT3 = v-akt murine thymoma viral oncogene homolog 3 VARIABLE: AKT (any isoform) phosphorylation level Grb2 recruits the docking protein Gab1, which is tyrosine phosphorylated by FGFR, leading to recruitment and activation of the PI3K-Akt cell survival pathway. EGF stimulates a cell survival pathway mediated by phosphoinositide 3-kinase (PI3K) and the protein kinase Akt by an indirect mechanism in which tyrosine phosphorylation of the docking protein Gab1 or ErbB3 by EGFR leads to recruitm
- PLCG: levels 0-1. PLCG1 = phospholipase C, gamma 1 PLCG2 = phospholipase C, gamma 2 (phosphatidylinositol-specific) VARIABLE: PLCG (any isoform) phosphorylation level Binding of FGF to FGFR leads to tyrosine phosphorylation of PLCgamma. PMID:1656221 Tyrosine phosphorylation of PLC-gamma by EGF receptor leads to its activation. PMID:2472219 Recruitment to the membrane and tyrosine phosphorylation enhance the enzymatic activity of PLC-g, leading to the formation of two second messengers, diacylglycerol (DAG) and inositol 1,4,5-trisphosphate (IP3). IP3 releases Ca2+ from internal stores, which in turn acts in conc
- PKC: levels 0-1. PRKCA = protein kinase C, alpha PRKCB = protein kinase C, beta PRKCG = protein kinase C, gamma VARIABLE: PKC (any isoform) enzymatic activity Recruitment to the membrane and tyrosine phosphorylation enhance the enzymatic activity of PLC-g, leading to the formation of two second messengers, diacylglycerol (DAG) and inositol 1,4,5-trisphosphate (IP3). IP3 releases Ca2+ from internal stores, which in turn acts in concert with DAG to translocate protein kinase C (PKC) to the cell membrane and stimulate its enzymatic activity. PMID:15567848 PKC may cause phosphorylation of EGFR, leading to a decrea
- GADD45: levels 0-1. GADD45A = growth arrest and DNA-damage-inducible, alpha GADD45B = growth arrest and DNA-damage-inducible, beta GADD45G = growth arrest and DNA-damage-inducible, gamma VARIABLE: GADD45 gene (any isoform) expression level The GADD45 gene is inducible by various environmental stresses. Smad-dependent gene expression can provoke p38 activation in response to TGFbeta. GADD45beta was identified as the TGFbeta-inducible gene whose expression activates the p38 pathway. Expression of GADD45 genes in mammalian cells strongly activates co-expressed MTK1, as well as p38 and JNK, the MAPKs downstream of MT
- ELK1: levels 0-1. ELK1 = ELK1, member of ETS oncogene family VARIABLE: ELK1 phosphorylation level The rapid and efficient phosphorylation of Elk1 by ERKs is enabled by a direct interaction between the two proteins. PMID:16393692 ELK1 is a nuclear p38 target. PMID:20506250 ELK1 is a nuclear JNK target. ELK1 induces c-fos expression. PMID:11274345
- FOS: levels 0-1. FOS = FBJ murine osteosarcoma viral oncogene homolog VARIABLE: FOS phosphorylation level Further observations: ELK1 or CREB are supposed to induce FOS gene expression, ERK or RSK are supposed to activate it AP-1 is a heterodimer comprised of bZIP transcription factors, typically c-Jun and JunD, along with members of the fos (usually c-Fos) and ATF (usually ATF2) families. All bZIP transcription factors contain leucine zippers that enable homo- and heterodimerisation, and AP-1 components are organised into Jun-Jun, Jun-Fos, or Jun-ATF dimers. ELK1 induces c-fos expression. PMID:11274345 FOS is
- ATF2: levels 0-1. ATF2 = activating transcription factor 2 VARIABLE: ATF2 phosphorylation level AP-1 is a heterodimer comprised of bZIP transcription factors, typically c-Jun and JunD, along with members of the fos (usually c-Fos) and ATF (usually ATF2) families. All bZIP transcription factors contain leucine zippers that enable homo- and heterodimerisation, and AP-1 components are organised into Jun-Jun, Jun-Fos, or Jun-ATF dimers. JNK and p38 can both phosphorylate ATF2 at Thr69 and Ser71. PMID:11274345
- JUN: levels 0-1. JUN = jun proto-oncogene VARIABLE: JUN phosphorylation level AP-1 is a heterodimer comprised of bZIP transcription factors, typically c-Jun and JunD, along with members of the fos (usually c-Fos) and ATF (usually ATF2) families. All bZIP transcription factors contain leucine zippers that enable homo- and heterodimerisation, and AP-1 components are organised into Jun-Jun, Jun-Fos, or Jun-ATF dimers. JNK can phosphorylate the c-Jun trans-activating domain at Ser63 and Ser73. JNKs, but not the ERKs or p38s, binds c-Jun quite strongly. PMID:11274345